7'-Isothiocyanato-11-hydroxy-1',1'-dimethylheptylhexahydrocannabinol
Cricetulus griseus, Comparative Toxicogenomics Database, MeSH C507046

Effects on cell and tissue processes:
- 7'-Isothiocyanato-11-hydroxy-1',1'-dimethylheptylhexahydrocannabinol analog inhibits the reaction [[Colforsin affects cAMP metabolic process] which results in increased abundance of Cyclic AMP], in CHO Cells (PMID 16157695)
- 7'-Isothiocyanato-11-hydroxy-1',1'-dimethylheptylhexahydrocannabinol inhibits the reaction [[Colforsin affects cAMP metabolic process] which results in increased abundance of Cyclic AMP], in CHO Cells (PMID 16157695)
